mitochondrial L-carnitine shuttle (MetaCyc pathway; reactions matched in BKMS-react)

1. O-(long-chain-acyl)-L-carnitine + coenzyme A = long-chain fatty acyl-CoA + L-carnitine
   enzyme: carnitine O-palmitoyltransferase (EC 2.3.1.21) [Homo sapiens CPT1A, CPT1B, CPT2; Mus musculus Cpt1a, Cpt1b, Cpt2]
   note: natural substrates, generic
   ids: MetaCyc RXN-21778
2. O-(long-chain-acyl)-L-carnitine + L-carnitine = O-(long-chain-acyl)-L-carnitine + L-carnitine
   enzyme: no enzyme assigned
   note: natural substrates, generic
   ids: MetaCyc TRANS-RXN-177
3. long-chain fatty acyl-CoA + L-carnitine = O-(long-chain-acyl)-L-carnitine + coenzyme A
   enzyme: carnitine O-palmitoyltransferase (EC 2.3.1.21) [Homo sapiens CPT1A, CPT1B, CPT2; Mus musculus Cpt1a, Cpt1b, Cpt2]
   note: natural substrates, generic
   ids: MetaCyc RXN-9918
Gene names in square brackets are Swiss-Prot proteins with that EC number.